Curated chemical-gene interactions, Comparative Toxicogenomics Database
Organism: Rattus norvegicus

The compound results in increased expression of mRNA:
- Ddit3, Dnajb9, Fgf21, Hspa5 (PMID 23123503)

The compound results in increased activity of protein:
- Alad (PMID 21360559)
- Cyp7a1 (PMID 1175606)

The compound results in increased secretion of protein:
- Fgf21 (PMID 23123503)

The compound metabolite results in increased expression of protein:
- Hspa5 (PMID 17416481)

The compound results in decreased activity of protein:
- Ins1 (PMID 2262933)

The compound results in increased splicing of mRNA:
- Xbp1 (PMID 23123503)

Interactions in context:
- [the compound co-treated with Cadmium Chloride] inhibits the reaction [2-chloro-N(6)cyclopentyladenosine binds to ADORA1 protein] (PMID 10413299)
- [the compound co-treated with Dithionitrobenzoic Acid] inhibits the reaction [2-chloro-N(6)cyclopentyladenosine binds to ADORA1 protein] (PMID 10413299)
- the compound inhibits the reaction [Cadmium Chloride inhibits the reaction [2-chloro-N(6)cyclopentyladenosine binds to ADORA1 protein]] (PMID 10413299)
- the compound inhibits the reaction [Dithionitrobenzoic Acid inhibits the reaction [2-chloro-N(6)cyclopentyladenosine binds to ADORA1 protein]] (PMID 10413299)
- cadmium acetate inhibits the reaction [the compound results in increased activity of ALAD protein] (PMID 21360559)
- the compound inhibits the reaction [2,2'-dithienyl diselenide results in decreased activity of ALAD protein] (PMID 22180340)
- the compound inhibits the reaction [ebselen results in decreased activity of ALAD protein] (PMID 23933410)
- Zinc Acetate inhibits the reaction [the compound results in increased activity of ALAD protein] (PMID 21360559)
- the compound inhibits the reaction [cadmium sulfate inhibits the reaction [Androgens binds to AR protein]] (PMID 6323860)
- the compound inhibits the reaction [Copper Sulfate inhibits the reaction [Androgens binds to AR protein]] (PMID 6323860)
- the compound inhibits the reaction [zinc chloride inhibits the reaction [Androgens binds to AR protein]] (PMID 6323860)
- the compound promotes the reaction [AS3MT protein results in increased methylation of Arsenic] (PMID 15025511)
- the compound inhibits the reaction [1H-(1,2,3)oxadiazolo(4,4-a)quinoxalin-1-one inhibits the reaction [[Nitric Oxide Donors results in increased abundance of Nitric Oxide] which results in decreased activity of CASP3 protein]] (PMID 9388267)
- the compound results in increased phosphorylation of and results in increased activity of EIF2A protein (PMID 12486162)
- the compound results in increased phosphorylation of and results in increased activity of EIF2AK3 protein (PMID 12486162)
- the compound results in increased phosphorylation of and results in increased activity of ERN1 protein (PMID 12486162)
- the compound inhibits the reaction [Ziram results in decreased activity of HSD11B2 protein] (PMID 26859423)
- the compound affects the reaction [oxophenylarsine results in decreased activity of INS1 protein] (PMID 2262933)
- the compound inhibits the reaction [INS1 protein results in increased uptake of Glucose] (PMID 2262933)
- the compound inhibits the reaction [[1-hydroxy-2-oxo-3-(3-aminopropyl)-3-isopropyl-1-triazene results in increased abundance of Nitric Oxide] which results in increased activity of MGST1 protein] (PMID 16386761)
- the compound inhibits the reaction [[Galactosamine co-treated with Lipopolysaccharides] results in increased activity of MGST1 protein] (PMID 18634816)
- the compound inhibits the reaction [Gallic Acid results in increased activity of MGST1 protein] (PMID 16125204)
- the compound inhibits the reaction [[Peroxynitrous Acid co-treated with Glutathione] results in increased activity of MGST1 protein] (PMID 16386761)
- the compound inhibits the reaction [[S-nitrosocysteine results in increased abundance of Nitric Oxide] which results in increased activity of MGST1 protein] (PMID 16386761)
- the compound inhibits the reaction [[S-Nitrosoglutathione results in increased abundance of Nitric Oxide] which results in increased activity of MGST1 protein] (PMID 16386761)
- the compound inhibits the reaction [TNF protein results in increased expression of NOS2 mRNA] (PMID 7532384)
- the compound inhibits the reaction [Mercuric Chloride inhibits the reaction [Triamcinolone Acetonide binds to NR3C1 protein]] (PMID 15250541)
- the compound inhibits the reaction [methyl methanethiosulfonate inhibits the reaction [dexamethasone 21-methanesulfonate binds to NR3C1 protein]] (PMID 2226332)
- the compound inhibits the reaction [methyl methanethiosulfonate inhibits the reaction [Dexamethasone binds to NR3C1 protein]] (PMID 2226332)
- the compound inhibits the reaction [sodium arsenite inhibits the reaction [dexamethasone 21-methanesulfonate binds to NR3C1 protein]] (PMID 2226332)
- the compound inhibits the reaction [sodium arsenite inhibits the reaction [Dexamethasone binds to NR3C1 protein]] (PMID 2226332)
- the compound inhibits the reaction [chloramine-T affects the phosphorylation of NRGN protein] (PMID 21241739)
- the compound inhibits the reaction [Hydrogen Peroxide results in decreased activity of OGDH protein] (PMID 12680778)
- the compound inhibits the reaction [tert-Butylhydroperoxide results in decreased activity of OGDH protein] (PMID 12680778)
- the compound inhibits the reaction [Hydrogen Peroxide promotes the reaction [Adenosine Triphosphate results in increased activity of P2RX2 protein]] (PMID 19793987)
- the compound inhibits the reaction [Hydrogen Peroxide results in increased glutathionylation of PTPN1 protein] (PMID 16781456)
- the compound promotes the reaction [Ethylmaleimide results in decreased activity of VKORC1 protein] (PMID 2319331)
- the compound inhibits the reaction [chloramine affects the activity of XDH protein] (PMID 19527742)

Effects on cell and tissue processes:
- the compound inhibits the reaction [3',5'-dimethylacetaminophen metabolite results in increased cell death], in Hepatocytes (PMID 8653807)
- the compound results in increased endoplasmic reticulum unfolded protein response, in Liver, Cell Line, Tumor (PMID 23123503)
- the compound results in increased endoplasmic reticulum unfolded protein response, in Hepatocytes, Cells, Cultured (PMID 23123503)
- the compound inhibits the reaction [Arsenic Trioxide results in increased hydrogen peroxide biosynthetic process], in Liver, Microsomes (PMID 18022205)
- the compound inhibits the reaction [[Flavin Mononucleotide co-treated with Sodium Chloride co-treated with Edetic Acid co-treated with ammonium ferrous sulfate co-treated with NADP metabolite co-treated with Enzymes and Coenzymes] results in increased lipid oxidation] (PMID 106178)
- the compound inhibits the reaction [[[Flavin Mononucleotide co-treated with Sodium Chloride co-treated with Edetic Acid co-treated with ammonium ferrous sulfate co-treated with NADP metabolite co-treated with Enzymes and Coenzymes] results in increased lipid oxidation] which results in increased abundance of Malondialdehyde] (PMID 106178)
- the compound inhibits the reaction [Vitamin K 3 results in increased membrane lipid catabolic process], in Myocytes, Cardiac, Cells, Cultured (PMID 7966357)
- the compound inhibits the reaction [Arsenic Trioxide affects mitochondrial depolarization], in Liver, Microsomes (PMID 18022205)
- the compound inhibits the reaction [Arsenic Trioxide results in decreased NADH dehydrogenase (ubiquinone) activity], in Liver, Microsomes (PMID 18022205)
- the compound inhibits the reaction [2,2'-dithienyl diselenide results in increased negative regulation of P-type sodium:potassium-exchanging transporter activity], in Brain, Subcellular Fractions (PMID 22180340)
- the compound inhibits the reaction [Amiodarone results in increased phospholipid biosynthetic process], in Hepatocytes, Cell Line (PMID 28552552)
- the compound inhibits the reaction [Methapyrilene results in increased phospholipid biosynthetic process], in Hepatocytes, Cell Line (PMID 28552552)
- the compound inhibits the reaction [Tamoxifen results in increased phospholipid biosynthetic process], in Hepatocytes, Cell Line (PMID 28552552)
- the compound inhibits the reaction [spermine nitric oxide complex results in increased positive regulation of mitochondrial depolarization], in Myocytes, Cardiac, Cells, Cultured (PMID 22226756)
- the compound inhibits the reaction [spermine nitric oxide complex results in increased positive regulation of mitochondrial membrane permeability], in Myocytes, Cardiac, Cells, Cultured (PMID 22226756)
- Calcium inhibits the reaction [the compound inhibits the reaction [Arsenic Trioxide affects regulation of mitochondrial membrane permeability]], in Liver, Microsomes (PMID 18022205)
- the compound inhibits the reaction [Arsenic Trioxide affects regulation of mitochondrial membrane permeability], in Liver, Microsomes (PMID 18022205)
- the compound inhibits the reaction [Arsenic Trioxide results in increased ubiquinol-cytochrome-c reductase activity], in Liver, Microsomes (PMID 18022205)

Compound: Dithiothreitol (MeSH D004229)
